Pathway figure: Interaction between genes/pathways in prostate cancer (A) Rb deletion promotes the expression of genes downstream of the AR pathway through transcriptional activation of E2F and facilitating promoter recruitment of the AR
Paper: Interactions between key genes and pathways in prostate cancer progression and therapy resistance. Fan Wu, et al. Front Oncol. 2025;15(NA). PMC11799259, F2
Automatic matches of the figure's words to Homo sapiens gene names (unchecked): MYC, AR, PTEN

Caption: Interaction between genes/pathways in prostate cancer (A) Rb deletion promotes the expression of genes downstream of the AR pathway through transcriptional activation of E2F and facilitating promoter recruitment of the AR. (B) AR induces signals that promote CDK activity and promotes phosphorylation of Rb to inactivate it. (C) AR can promote prostate cancer progression by reducing p53 expression through G3BP3, which promotes the nuclear translocation of P53. (D) p53 overexpression inhibits androgen-induced transactivation of NKX3.1 by repressing the promoter of the AR gene and blocking AR-DNA binding activity. Conversely, p53 deletion promotes prostate cancer progression by facilitating the AR signaling pathway. (E) WNT can synergize with AR to promote the development of aggressive prostate cancer. (F) p53 and Rb deletion can mediate lineage plasticity, thereby enabling prostate cancer to evade targeted therapies and progress to CRPC. (G) The deletion of PTEN and p53 can lead to changes in the lineage of prostate cancer, resulting in the formation of CRPC. (H, I) Rb loss facilitates lineage plasticity and metastasis of prostate adenocarcinoma initiated by PTEN mutation. The additional loss of p53 causes resistance to antiandrogen therapy. (J) MYC overexpression or targeted PTEN loss can each produce early prostate adenocarcinomas but are not sufficient to induce genetic instability or metastases with high penetrance. However, MYC activation and PTEN deletion induced genomic instability and aggressive prostate cancer. (K) MYC promotes the development of mCRPC by disrupting the transcriptional program of AR. PCa, Prostate cancer
